MNXR168489: reaction in the MetaNetX namespace

Reaction: 3 malonyl-CoA + hexadecanoyl-CoA + 3 H(+) = 3 CO2 + 4-hydroxy-6-(2-oxoheptadecyl)pyran-2-one + 4 CoA
Mass and charge balanced.
Compounds:
- malonyl-CoA (MNXM1106093; chebi:57384), C24H33N7O19P3S, charge -5, SMILES CC(C)(COP(=O)([O-])OP(=O)([O-])OC[C@H]1O[C@@H](N2C=NC3=C2N=CN=C3N)[C@H](O)[C@@H]1OP(=O)([O-])[O-])[C@@H](O)C(=O)NCCC(=O)NCCSC(=O)CC(=O)[O-]
- hexadecanoyl-CoA (MNXM1106160; chebi:57379), C37H62N7O17P3S, charge -4, SMILES CCCCCCCCCCCCCCCC(=O)SCCNC(=O)CCNC(=O)[C@H](O)C(C)(C)COP(=O)([O-])OP(=O)([O-])OC[C@H]1O[C@@H](N2C=NC3=C2N=CN=C3N)[C@H](O)[C@@H]1OP(=O)([O-])[O-]
- H(+) (MNXM1; mnx:PROTON), H, charge 1, SMILES [H+]
- CO2 (MNXM13; chebi:16526), CO2, charge 0, SMILES O=C=O
- 4-hydroxy-6-(2-oxoheptadecyl)pyran-2-one (MNXM146960; chebi:84171), C22H36O4, charge 0, SMILES CCCCCCCCCCCCCCCC(=O)CC1=CC(O)=CC(=O)O1
- CoA (MNXM727276; chebi:57287), C21H32N7O16P3S, charge -4, SMILES CC(C)(COP(=O)([O-])OP(=O)([O-])OC[C@H]1O[C@@H](N2C=NC3=C2N=CN=C3N)[C@H](O)[C@@H]1OP(=O)([O-])[O-])[C@@H](O)C(=O)NCCC(=O)NCCS

The same reaction in each source database:
- Rhea 44268: hexadecanoyl-CoA + 3 malonyl-CoA + 3 H(+) = 4-hydroxy-6-(2-oxoheptadecyl)pyran-2-one + 3 CO2 + 4 CoA
